A summary of the biochemical pathway changes in the pathological progression of Rip1-Tag2 transgenic mice
1H NMR Based Serum Metabolic Profiles Associated with Pathological Progression of Pancreatic Islet β Cell Tumor in Rip1-Tag2 Mice. Yongxia Yang, et al. Int J Biol Sci. 2015;11(5):595-603. PMC4400390, Fig 6

A summary of the biochemical pathway changes in the pathological progression of Rip1-Tag2 transgenic mice. Blue represents the changes at 8 weeks, green represents the changes at 10 weeks and orange represents the changes at 14 weeks.
